Wortmannin
Rodentia, Comparative Toxicogenomics Database, MeSH D000077191

Interactions in context:
- Wortmannin inhibits the reaction [Morphine results in increased expression of BDNF mRNA] (PMID 15647486)
- Wortmannin inhibits the reaction [Morphine results in increased phosphorylation of MAPK1 protein] (PMID 15647486)
- Wortmannin inhibits the reaction [Morphine results in increased phosphorylation of MAPK3 protein] (PMID 15647486)
